Protoporphyrin-IX biosynthesis in Azotobacter vinelandii (strain DJ / ATCC BAA-1303)

Class: Porphyrin-containing compound metabolism

Sub-pathway: 5-aminolevulinate from L-glutamyl-tRNA(Glu)
Step 2 of 2: Glutamate-1-semialdehyde 2,1-aminomutase, gene hemL (Avin_09260), UniProt C1DMY5, EC 5.4.3.8
  (S)-4-amino-5-oxopentanoate = 5-aminolevulinate [RHEA:14265]
  Cofactors: pyridoxal 5'-phosphate
  Location: Cytoplasm
  Evidence for the pathway: by sequence model

Sub-pathway: coproporphyrinogen-III from 5-aminolevulinate
Step 4 of 4: Uroporphyrinogen decarboxylase, gene hemE (Avin_45190), UniProt C1DHQ1, EC 4.1.1.37
  uroporphyrinogen III + 4 H(+) = coproporphyrinogen III + 4 CO2 [RHEA:19865]
  Location: Cytoplasm
  Function: Catalyzes the decarboxylation of four acetate groups of uroporphyrinogen-III to yield coproporphyrinogen-III.
  Evidence for the pathway: by sequence model
